EC 2.8.3.5: 3-oxoacid CoA-transferase (BRENDA) (part 1 of 3)
BRENDA pathways: citric acid cycle
KEGG pathways: Butanoate metabolism; Valine, leucine and isoleucine degradation
MetaCyc pathways: TCA cycle VI (Helicobacter); ketolysis

Protein:
- Mus musculus, Oryctolagus cuniculus, Rattus norvegicus, Sus scrofa, Ovis aries, Helicobacter pylori, Helicobacter pylori 69A, Homo sapiens [Zammit 1979, Hersh 1967, Edwards 1973, White 1976, Kindman 1981, Russell 1982, Fenselau 1974b, Haney 1984, Sharp 1978, Sharp 1983, Corthesy-Theulaz 1997, Lloyd 2001, Marcondes 2001, Rochet 1994, Rochet 2000, Rochet 1997, Whitty 1995, Fukao 2004, Fukao 2007, MacDonald 2009, Skinner 2009, Bregere 2008, Fukao 2011]
- Male Fisher rats of different ages; Rattus norvegicus [Rebrin 2007]
- SCOT-deficient patients; Homo sapiens [Berry 2001, Kassovska-Bratinova 1996, Song 1998]
- SCOT-deficient patients; healthy and SCOT-deficient patients; Homo sapiens [Song 1997]
- Sprague-Dawley rats; Rattus norvegicus [Ohnuki 2005]
- Wistar rat; Rattus norvegicus [El Midaoui 2005]
- bass; Dicentrarchus labrax [Zammit 1979]
- dogfish; Scyliorhinus canicula [Zammit 1979]
- domestic fowl; Gallus gallus [Zammit 1979]
- domestic pigeon; Columba livia [Zammit 1979]
- gene SCOT; Homo sapiens [Yamada 2007]
- genes scoA and scoB encode subunits of the heteromeric enzyme ScoAB; Bacillus subtilis [Stols 2007]
- green lizard; Lacerta viridis [Zammit 1979]
- herring; Clupea harengus [Zammit 1979]
- mackerel; Scomber scombrus [Zammit 1979]
- male Sprague-Dawley; Rattus norvegicus [Turko 2001]
- male Wistar; Rattus norvegicus [Hanson 1981]
- male adult Buffalo; Rattus norvegicus [Fenselau 1974a, Fenselau 1975, Fenselau 1974c]
- pig; Sus scrofa [Coros 2004]
- piglet; Sus scrofa [Lin 1992]
- plaice; Pleuronectes platessa [Zammit 1979]
- rainbow trout; Oncorhynchus mykiss [Zammit 1979]
- ray; Raja clavata [Zammit 1979]
- Oxct1 (B2GV06); Rattus norvegicus [Hasan 2010]
- Oxct1 (B2GV06) (male Fischer 344 rats); Rattus norvegicus [Bregere 2009]
- OXCT1 (P55809); Homo sapiens [Orii 2008, Shafqat 2013, Yang 2018]
- OXCT1 (Q29551); Sus scrofa [Tammam 2007, Coker 2010, Fraser 2010]
- Oxct1 (Q9D0K2); Mus musculus [Cong 2013]
- OXCT2 (Q9BYC2); Homo sapiens [Tanaka 2002]
- Oxct2a (Q9JJN4); Mus musculus [Koga 2000]
- scoA (Q63TL3); Burkholderia pseudomallei, Burkholderia pseudomallei K96243 [Chutoam 2013]
- Scot (Q9W058); Drosophila melanogaster [Zhang 2013]

Reaction and mechanism:
- succinyl-CoA + a 3-oxo acid = succinate + a 3-oxoacyl-CoA (catalytic mechanism via a Glu-succinate anhydride, a Glu-CoA thioester, and a Glu-acetoacetate anhydride intermediate, Glu305 is the catalytic residue in the active site, overview); Sus scrofa [Tammam 2007]
- succinyl-CoA + a 3-oxo acid = succinate + a 3-oxoacyl-CoA (mechanism); Sus scrofa, Rattus norvegicus, Ovis aries [Hersh 1967, Russell 1982, Sharp 1983, Lloyd 2001, Rochet 1994, Rochet 2000]

Natural substrates and products:
- succinyl-CoA + 3-hydroxybutyrate -> succinate + 3-hydroxybutyryl-CoA; Homo sapiens [Fukao 2007]
- succinyl-CoA + a 3-oxo acid -> succinate + a 3-oxoacyl-CoA; Sus scrofa, Rattus norvegicus, Homo sapiens [Tammam 2007, Rebrin 2007, Orii 2008]
- succinyl-CoA + a 3-oxo acid -> succinate + a 3-oxoacyl-CoA (ketone bodies, produced mainly in the liver, are an important source of energy for extrahepatic tissues); Homo sapiens [Fukao 2007]
- succinyl-CoA + a 3-oxo acid <=> succinate + a 3-oxoacyl-CoA; Drosophila melanogaster [Zhang 2013]
- succinyl-CoA + acetoacetate -> ? (enzyme deficiency leads to ketoacidotic crises and persistent ketosis); Homo sapiens [Berry 2001, Kassovska-Bratinova 1996, Song 1997, Song 1998]
- succinyl-CoA + acetoacetate -> ? (ketolytic enzyme, uniquely involved in complete oxidation of ketone bodies); Rattus norvegicus [Fenselau 1974a]
- succinyl-CoA + acetoacetate -> ? (key enzyme in ketone body metabolism); Sus scrofa [Lin 1992, Rochet 1994]
- succinyl-CoA + acetoacetate -> ? (liver enzyme: produces a substrate circle between acetoacetyl-CoA and acetoacetate); Gallus gallus, Mus musculus, Rattus norvegicus, Oryctolagus cuniculus, Oncorhynchus mykiss, Columba livia, Scyliorhinus canicula, Dicentrarchus labrax, Pleuronectes platessa, Raja clavata, Clupea harengus, Lacerta viridis, Scomber scombrus [Zammit 1979]
- succinyl-CoA + acetoacetate -> ? (rate determining step of ketolysis in extrahepatic tissues); Homo sapiens [Kassovska-Bratinova 1996]
- succinyl-CoA + acetoacetate -> succinate + acetoacetyl-CoA; Sus scrofa, Rattus norvegicus, Homo sapiens [Coros 2004, El Midaoui 2005, Ohnuki 2005, Fukao 2004, Bregere 2009, Skinner 2009, Bregere 2008, Fraser 2010]
- succinyl-CoA + acetoacetate -> succinate + acetoacetyl-CoA (ping-pong mechanism); Sus scrofa [Coker 2010]
- succinyl-CoA + acetoacetate -> succinate + acetoacetyl-CoA (the activation of acetoacetate to acetoacetyl-CoA by SCOT is essential for use of ketone bodies as an energy source); Homo sapiens [Orii 2008]
- succinyl-CoA + acetoacetate <=> succinate + acetoacetyl-CoA; Sus scrofa, Bacillus subtilis, Homo sapiens, Rattus norvegicus [Tammam 2007, Stols 2007, Fukao 2007, Hasan 2010]
- succinyl-CoA + acetoacetate <=> succinate + acetoacetyl-CoA (essential enzyme in the metabolism of ketone bodies in higher animals, reaction via an enzyme-thioester intermediate); Sus scrofa [Tammam 2007]
- succinyl-CoA + acetoacetate <=> succinate + acetoacetyl-CoA (involved in the breakdown of ketone bodies in the extrahepatic tissues, mainly heart and skeletal muscle, SCOT catalyzes the conversion of the main ketone body, acetoacetate, into acetoacetyl-CoA, which is subsequently metabolized via citric acid cycle for energy production); Rattus norvegicus [Rebrin 2007]
- succinyl-CoA + acetoacetate <=> succinate + acetoacetyl-CoA (key enzyme for ketone body utilization, SCOT deficiency causes episodes of severe ketoacidosis); Homo sapiens [Yamada 2007]
- succinyl-CoA + beta-hydroxybutyrate -> succinate + beta-hydroxybutyryl-CoA; Rattus norvegicus [Rebrin 2007]
- succinyl-CoA + beta-hydroxybutyrate -> succinate + beta-hydroxybutyryl-CoA (essential enzyme in the metabolism of ketone bodies in higher animals); Sus scrofa [Tammam 2007]

Substrates and products:
- catalyzes exchange reactions in the absence of cosubstrates: succinate/succinyl-CoA and acetoacetate/acetoacetyl-CoA; Sus scrofa [Hersh 1967]
- no substrates are diacids with connecting chain lengths of 3 or more methylene groups; Rattus norvegicus [Fenselau 1974c]
- succinyl-CoA + a 3-oxo acid -> succinate + a 3-oxoacyl-CoA; Homo sapiens [Fukao 2007, Yang 2018]
- succinyl-CoA + acetoacetate -> succinate + acetoacetyl-CoA; Gallus gallus, Mus musculus, Rattus norvegicus, Oryctolagus cuniculus, Oncorhynchus mykiss, Columba livia, Scyliorhinus canicula, Dicentrarchus labrax, Pleuronectes platessa, Raja clavata, Clupea harengus, Lacerta viridis, Scomber scombrus, Sus scrofa, Helicobacter pylori, Helicobacter pylori 69A, Homo sapiens [Zammit 1979, Lin 1992, Fenselau 1974b, Fenselau 1975, Hanson 1981, Haney 1984, Corthesy-Theulaz 1997, Marcondes 2001, Rochet 1994, Song 1997, Song 1998, Turko 2001, Whitty 1995, Orii 2008, Fukao 2011, Cong 2013, Shafqat 2013]
- succinyl-CoA + acetoacetate -> succinate + acetoacetyl-CoA (product: via enzyme-coenzyme A covalent complex); Sus scrofa [Edwards 1973]
- succinyl-CoA + acetoacetate <=> succinate + acetoacetyl-CoA; Sus scrofa, Rattus norvegicus, Ovis aries, Homo sapiens [Hersh 1967, White 1976, Kindman 1981, Fenselau 1974a, Russell 1982, Fenselau 1974c, Sharp 1978, Sharp 1983, Lloyd 2001, Yamada 2007]
- succinyl-CoA + acetoacetate <=> succinate + acetoacetyl-CoA (SCOT transfers CoA from succinyl-CoA to acetoacetate via a thioester intermediate with its active site glutamate residue Glu305); Sus scrofa [Tammam 2007]
- succinyl-CoA + acetoacetate <=> succinate + acetoacetyl-CoA (here we report the novel finding that tryptophan 372, located in close vicinity of the enzyme active site, is a specific in vivo target of nitration/oxidation, and that the amount of SCOT nitration and activity increase with age); Rattus norvegicus [Rebrin 2007]
- succinyl-CoA + acetoacetate <=> succinate + acetoacetyl-CoA (proposal of a new mechanism for catalysis by SCOT, the experiments contrasting the labeling of the C28S and C196S mutant proteins and wild-type SCOT clearly show that Cys 28 is the cysteine residue exposed on binding CoA in the enzyme-thioester intermediate); Sus scrofa [Tammam 2007]
- succinyl-CoA + maleate -> succinate + maleyl-CoA; Rattus norvegicus [Fenselau 1974c]

Cofactors:
- succinyl-CoA; Rattus norvegicus, Homo sapiens [Bregere 2009, Skinner 2009, Bregere 2008]

Metals and ions:
- K+ (four potassium ions are found in the crystal structure, they are actually two pairs with pair bound to each of the monomers); Sus scrofa [Coros 2004]
- Mg2+; Sus scrofa [Tammam 2007]
- PO43- (one phosphate ion is found in the crystal structure, it is located in the same crevice as the pair of potassium ions that are bound to chain B); Sus scrofa [Coros 2004]

Activators (+):
- Sodium sulfate (increases the activity at 1 mM); Sus scrofa [Whitty 1995]

Inhibitors (-):
- no inhibition by glutarate, adipate, cis- or trans-cyclobutane-1,2-dicarboxylate, cis- or trans-cyclohexane-1,2-dicarboxylate, methylsuccinate, mercaptosuccinate, malate, aspartate, succinimide or iodoacetamide; Rattus norvegicus [Fenselau 1974c]
- the DNA region between -2168 and -361 appears to inhibit the SCOT promoter activity in HepG2 cells; Sus scrofa, Homo sapiens [Tammam 2007, Orii 2008]
- 2,2-Difluorosuccinate (strong); Rattus norvegicus [Fenselau 1974c]
- 2,4-Dinitrophenylacetate (at pH 7.9, less inactivating activity at pH 7, acetoacetyl-CoA protects); Sus scrofa [Hersh 1967]
- 2-Nitro-5-(thiocyanato)benzoate (kinetics, methyl methanethiosulfonate and 5,5'-dithiobis(2-nitro-benzoate) protect, DTT removes this protection); Sus scrofa [Kindman 1981]
- 3-Sulfopropanoate; Rattus norvegicus [Fenselau 1974c]
- 4-nitrophenylacetate (at pH 7.9, less inactivating activity at pH 7); Sus scrofa [Hersh 1967]
- 5,5'-dithiobis(2-nitrobenzoic acid) (slow inactivation of the free enzyme by the thiol-modifying reagent DTNB, wild-type SCOT and C196S are both inactivated by DTNB with more rapid kinetics in the presence of succinyl- or acetoacetyl-CoA (about 70-80% inactivation in 25 min) than in the absence of acyl-CoA (only about 30% inactivation in 25 min and about 40-50% inactivation in 50 min), the rate of C28S inactivation by DTNB is accelerated to a much lesser extent by succinyl- or acetoacetyl-CoA, and C28S is inactivated less rapidly than wild-type SCOT or C196S, the inactivation with DNTB is reversible, the enzyme can be reactivated by adding dithiothreitol, kinetics of inactivation by DNTB); Sus scrofa [Tammam 2007]
- Acetic anhydride; Sus scrofa [Hersh 1967]
- acetoacetate; Rattus norvegicus [Fenselau 1974c]
- acetoacetate (5 mM); Rattus norvegicus [Fenselau 1974b]
- acetoacetate (kinetics; product inhibition); Sus scrofa [Hersh 1967]
- acetoacetate (product inhibition); Sus scrofa [Tammam 2007]
- acetoacetate (substrate inhibition above 1 mM); Rattus norvegicus [Russell 1982]
- acetoacetyl-CoA (EDTA, trisodium citrate and diphosphate protect, too, addition of Cu2+, Mn2+, Ca2+ or Zn2+ (decreasing order) restores inactivating activity of acetoacetyl-CoA; in the absence of succinate, cysteine restores, succinate or 0.1 M NaCl protects); Sus scrofa [Hersh 1967]
- acetoacetyl-CoA (product inhibition, kinetics); Ovis aries [Sharp 1983]
- acetylene dicarboxylate (weak); Rattus norvegicus [Fenselau 1974c]
- Acetylimidazole (equally efficient at pH 7 and 7.9); Sus scrofa [Hersh 1967]
- ADP; Sus scrofa [Whitty 1995]
- Blue MY-2G; Sus scrofa [Lloyd 2001]
- Br- (same inhibition as I-, stronger inhibition than Cl-, the kind of cation has no inhibitory effect); Sus scrofa [Tammam 2007]
- citrate (0.167 M, weak); Sus scrofa [Hersh 1967]
- Cl- (lower inhibition than Br-, stronger inhibition than F-, the kind of cation has no inhibitory effect); Sus scrofa [Tammam 2007]
- ClO4- (lower inhibition than SCN-, stronger inhibition than I-, the kind of cation has no inhibitory effect); Sus scrofa [Tammam 2007]
- coenzyme A; Sus scrofa [Whitty 1995]
- desulfo-CoA (competitive inhibition with respect to acetoacetyl-CoA); Sus scrofa [Whitty 1995]
- desulfopantetheine (competitive inhibition with respect to acetoacetyl-CoA); Sus scrofa [Whitty 1995]
- DTNB (rapid inactivation of wild-type enzyme and mutant C196S, less rapid inactivation of mutant C28S, CoA, linked to the enzyme, allows the rapid modification of Cys28 by 5,5'-dithiobis(2-nitrobenzoicacid), reflecting a conformational change of SCOT upon formation of the thioester, overview); Sus scrofa [Tammam 2007]
- F- (lowest inhibition, the kind of cation has no inhibitory effect); Sus scrofa [Tammam 2007]
- Glutarate (0.1 M, weak); Sus scrofa [Hersh 1967]
- HPO42- (0.1 M, weak); Sus scrofa [Hersh 1967]
- I- (lower inhibition than ClO4-, same inhibition as Br-, the kind of cation has no inhibitory effect); Sus scrofa [Tammam 2007]
- iodoacetamide (2.5fold increase at 2 mM); Helicobacter pylori [Corthesy-Theulaz 1997]
- malate (0.1 M, weak); Sus scrofa [Hersh 1967]
- Maleamate (reversible, competitive); Rattus norvegicus [Fenselau 1974c]
- Maleimide (succinate or acetoacetate protects); Rattus norvegicus [Fenselau 1974c]
- malonate (0.1 M, weak); Sus scrofa [Hersh 1967]
- malonate (kinetics); Rattus norvegicus [Fenselau 1974c]
- Monomethylsuccinate (competitive); Rattus norvegicus [Fenselau 1974c]
- Monovalent anions (decreasing order of effectiveness: SCN-, ClO4-, I-, Br-, Cl-, not F-); Sus scrofa [Hersh 1967]
- N-acetylaletheine (reacts with the enzyme thiol ester E-CoA to form a catalytically inactive enzyme); Sus scrofa [Whitty 1995]
- N-acetylcysteamine (reacts with the enzyme thiol ester E-CoA to form a catalytically inactive enzyme); Sus scrofa [Whitty 1995]
- N-ethylmaleamate (reversible, competitive); Rattus norvegicus [Fenselau 1974c]
- N-ethylmaleimide (succinate or acetoacetate protects); Rattus norvegicus [Fenselau 1974c]
- NaCl (kinetics, 24% inhibition at 10 mM); Sus scrofa [Hersh 1967]
- NaI (57% inhibition at 10 mM); Sus scrofa [Hersh 1967]
- oxalate (kinetics); Rattus norvegicus [Fenselau 1974c]
- pantothenol; Sus scrofa [Whitty 1995]
- Perfluorosuccinate (strong); Rattus norvegicus [Fenselau 1974c]
- SCN- (47% inhibition at 10 mM); Sus scrofa [Hersh 1967]
- SCN- (strongest inhibition, the kind of cation has no inhibitory effect); Sus scrofa [Tammam 2007]
- SO42- (0.1 M, weak); Sus scrofa [Hersh 1967]
- Sodium borohydride (5 mM); Sus scrofa [Lloyd 2001]
- streptozotocin (in vivo catalytic activity decreases after 4 and 8 weeks of treatment with streptozotocin); Rattus norvegicus [Turko 2001]
- succinamate (competitive); Rattus norvegicus [Fenselau 1974c]
- succinate (kinetics; product inhibition); Sus scrofa, Ovis aries [Hersh 1967, Sharp 1983]
- succinate (product inhibition); Rattus norvegicus [Fenselau 1974a, Fenselau 1974c]
- succinyl-CoA; Sus scrofa [Hersh 1967]
- succinyl-CoA (product inhibition); Ovis aries, Sus scrofa [Sharp 1983, Tammam 2007]

Ki:
- 0.13 mM for acetoacetyl CoA (pH 8.1); Sus scrofa [Hersh 1967]
- 0.72 mM for succinate (pH 8.1, 25°C); Rattus norvegicus [Fenselau 1974c]
- 0.78 mM for acetoacetate (pH 8.1); Sus scrofa [Hersh 1967]
- 1 mM for succinate (pH 8.1); Sus scrofa [Hersh 1967]
- 1.7 mM for CoA (pH 8.1, 25°); Sus scrofa [Whitty 1995]
- 1.9 mM for succinyl-CoA (pH 8.1); Sus scrofa [Hersh 1967]
- 110 mM for desulfopoantetheine (pH 8.1, 25°); Sus scrofa [Whitty 1995]
- 120 mM for pantothenol (pH 8.1, 25°); Sus scrofa [Whitty 1995]
- 15 mM for oxalate (pH 8.1, 25°C); Rattus norvegicus [Fenselau 1974c]
- 18 mM for Perfluorosuccinate (pH 8.1, 25°C); Rattus norvegicus [Fenselau 1974c]
- 2.7 mM for desulfo-CoA (pH 8.1, 25°); Sus scrofa [Whitty 1995]
- 21 mM for malonate (pH 8.1, 25°C); Rattus norvegicus [Fenselau 1974c]
- 3.7 mM for acetoacetate (pH 8.1, 25°C); Rattus norvegicus [Fenselau 1974c]
- 45 mM for ADP (pH 8.1, 25°); Sus scrofa [Whitty 1995]
- 6.4 mM for 2,2-Difluorosuccinate (pH 8.1, 25°C); Rattus norvegicus [Fenselau 1974c]

KM:
- kinetic study; Sus scrofa [Hersh 1967]
- 0.0002 mM for acetoacetate (pH 8.1, 25°C, presence of sodium sulfate); Sus scrofa [Whitty 1995]
- 0.006 mM for acetoacetyl-CoA (cosusbstrate: succinate); Sus scrofa [White 1976]
- 0.025 mM for succinate (cosusbstrate: acetoacetyl-CoA); Rattus norvegicus [Russell 1982]
- 0.04 mM for acetoacetyl-CoA (pH 8.1, 25°C); Rattus norvegicus [Fenselau 1974c]
- 0.05 mM for acetoacetate (C28S mutant); Sus scrofa [Tammam 2007]
- 0.05 mM for acetoacetate (pH 8.1, 21-22°C, mutant C28S); Sus scrofa [Tammam 2007]
- 0.059 mM for acetoacetyl-CoA (cosusbstrate: succinate); Rattus norvegicus [Russell 1982]
- 0.06 mM for acetoacetyl-CoA (C28A mutant); Sus scrofa [Tammam 2007]
- 0.06 mM for acetoacetyl-CoA (pH 8.1, 21-22°C, mutant C196S); Sus scrofa [Tammam 2007]
- 0.07 mM for acetoacetate (cosusbstrate: succinyl-CoA); Rattus norvegicus [Russell 1982]
- 0.1 mM for acetoacetate (C28A mutant); Sus scrofa [Tammam 2007]
- 0.1 mM for acetoacetate (pH 8.1, 21-22°C, mutant C196S); Sus scrofa [Tammam 2007]
- 0.1 mM for acetoacetate (pH 8.1, 21-22°C, wild-type enzyme); Sus scrofa [Tammam 2007]
- 0.1 mM for acetoacetate (wild-type SCOT); Sus scrofa [Tammam 2007]
- 0.1 mM for acetoacetyl-CoA (C28S mutant); Sus scrofa [Tammam 2007]
- 0.1 mM for acetoacetyl-CoA (pH 8.1, 21-22°C, mutant C28S); Sus scrofa [Tammam 2007]
- 0.156 mM for succinyl-CoA (cosusbstrate: acetoacetate); Rattus norvegicus [Russell 1982]
- 0.2 mM for acetoacetate (cosusbstrate: succinyl-CoA, pH 8.1); Sus scrofa [Hersh 1967]
- 0.2 mM for acetoacetate (heart, succinyl CoA as second substrate); Rattus norvegicus [Fenselau 1974a]
- 0.2 mM for acetoacetyl-CoA (pH 8.1, 21-22°C, wild-type enzyme); Sus scrofa [Tammam 2007]
- 0.2 mM for acetoacetyl-CoA (wild-type SCOT); Sus scrofa [Tammam 2007]
- 0.21 mM for acetoacetate (kidney, skeletal muscle, pH 8.1, 25°C); Rattus norvegicus [Fenselau 1974a]
- 0.28 mM for succinyl-CoA (pH 8.1, 25°C); Rattus norvegicus [Fenselau 1974c]
- 0.31 mM for acetoacetate (brain, pH 8.1, 25°C); Rattus norvegicus [Fenselau 1974a]
- 0.44 mM for acetoacetate (pH 8.1, 25°C); Rattus norvegicus [Fenselau 1974c]
- 0.72 mM for acetoacetyl-CoA (cosusbstrate: succinate, pH 8.1); Sus scrofa [Hersh 1967]
- 1.7 mM for succinyl-CoA (C28S mutant); Sus scrofa [Tammam 2007]
- 1.7 mM for succinyl-CoA (pH 8.1, 21-22°C, mutant C28S); Sus scrofa [Tammam 2007]
- 13 mM for succinate (C28A mutant); Sus scrofa [Tammam 2007]
- 13 mM for succinate (pH 8.1, 21-22°C, mutant C196S); Sus scrofa [Tammam 2007]
- 20 mM for succinate (pH 8.1, 21-22°C, wild-type enzyme); Sus scrofa [Tammam 2007]
- 20 mM for succinate (wild-type SCOT); Sus scrofa [Tammam 2007]
- 28 mM for succinate (cosusbstrate: acetoacetyl-CoA, pH 8.1, 25°C); Rattus norvegicus [Fenselau 1974c]
- 35 mM for Maleate (cosusbstrate: acetoacetyl-CoA, pH 8.1, 25°C); Rattus norvegicus [Fenselau 1974c]
- 36 mM for succinate (cosusbstrate: acetoacetyl-CoA, pH 8.1); Sus scrofa [Hersh 1967]
- 39 mM for succinate (C28S mutant); Sus scrofa [Tammam 2007]
- 39 mM for succinate (pH 8.1, 21-22°C, mutant C28S); Sus scrofa [Tammam 2007]
- 4.2 mM for succinyl-CoA (cosusbstrate: acetoacetate, pH 8.1); Sus scrofa [Hersh 1967]
- 6.5 mM for succinyl-CoA (pH 8.1, 21-22°C, wild-type enzyme); Sus scrofa [Tammam 2007]
- 6.5 mM for succinyl-CoA (wild-type SCOT); Sus scrofa [Tammam 2007]
- 8 mM for succinyl-CoA (C28A mutant); Sus scrofa [Tammam 2007]
- 8 mM for succinyl-CoA (pH 8.1, 21-22°C, mutant C196S); Sus scrofa [Tammam 2007]

References:
[Zammit 1979] Zammit, V.A.; Beis, A.; Newsholme, E.A. The role of 3-oxo acid-CoA transferase in the regulation of ketogenesis in the liver (1979), FEBS Lett., 103, 212-215.
[Hersh 1967] Hersh, L.B.; Jencks, W.P. Coenzyme A transferase. Kinetics and exchange reactions (1967), J. Biol. Chem., 242, 3468-3480.
[Edwards 1973] Edwards, M.R.; Singh, M.; Tubbs, P.K. A simple purification of acetoacetate-succinate CoA-transferase using substrate elution chromatography (1973), FEBS Lett., 37, 155-158.
[White 1976] White, H.; Jencks, W.P. Properties of succinyl-CoA:3-ketoacid coenzyme A transferase (1976), J. Biol. Chem., 251, 1708-1711.
[Kindman 1981] Kindman, L.A.; Jencks, W.P. Modification and inactivation of CoA transferase by 2-nitro-5-(thiocyanato)benzoate (1981), Biochemistry, 20, 5183-5187.
[Lin 1992] Lin, T.; Bridger, W.A. Sequence of a cDNA clone encoding pig heart mitochondrial CoA transferase (1992), J. Biol. Chem., 267, 975-978.
[Fenselau 1974a] Fenselau, A.; Wallis, K. Comparative studies on 3-oxo acid coenzyme A transferase from various rat tissues (1974), Biochem. J., 142, 619-627.
[Russell 1982] Russell, J.J.; Patel, M.S. Purification and properties of succinyl-CoA:3-oxo-acid CoA-transferase from rat brain (1982), J. Neurochem., 38, 1446-1452.
[Fenselau 1974b] Fenselau, A.; Wallis, K. Ketone body usage by mammals. Acetoacetate substrate inhibition of CoA transferase from various rat tissues (1974), Life Sci., 15, 811-818.
[Fenselau 1975] Fenselau, A.; Wallis, K. Ping-pong chromatography. A novel purification of CoA-transferase (1975), Biochem. Biophys. Res. Commun., 62, 350-356.
[Hanson 1981] Hanson, P.J.; Carrington, J.M. Activity of 3-oxo acid CoA-transferase, D-3-hydroxybutyrate dehydrogenase, hexokinase and carnitine palmitoyltransferase in the stomach and small and large intestine of the rat (1981), Biochem. J., 200, 349-355.
[Haney 1984] Haney, P.M.; Bolinger, L.; Raefsky, C.; Patel, M.S. Turnover of succinyl-CoA:3-oxoacid CoA-transferase in glioma and neuroblastoma cells. Specific influence of acetoacetate in neuroblastoma cells (1984), Biochem. J., 224, 67-74.
[Fenselau 1974c] Fenselau, A.; Wallis, K. Substrate specificity and mechanism of action of acetoacetate coenzyme A transferase from rat heart (1974), Biochemistry, 13, 3884-3889.
[Sharp 1978] Sharp, J.A.; Edwards, M.R. Purification and properties of succinyl-coenzyme A-3-oxo acid coenzyme A-transferase from sheep kidney (1978), Biochem. J., 173, 759-765.
[Sharp 1983] Sharp, J.A.; Edwards, M.R. Initial-velocity kinetics of succinoyl-coenzyme A-3-oxo acid coenzyme A-transferase from sheep kidney (1983), Biochem. J., 213, 179-185.
[Berry 2001] Berry, G.T.; Fukao, T.; Mitchell, G.A.; Mazur, A.; Ciafre, M.; Gibson, J.; Kondo, N.; Palmieri, M.J. Neonatal hypoglycaemia in severe succinyl-CoA: 3-oxoacid CoA-transferase deficiency (2001), J. Inherit. Metab. Dis., 24, 587-595.
[Corthesy-Theulaz 1997] Corthesy-Theulaz, I.E.; Bergonzelli, G.E.; Henry, H.; Bachmann, D.; Schorderet, D.F.; Blum, A.L.; Ornston, L.N. Cloning and characterization of Helicobacter pylori succinyl CoA:acetoacetate CoA-transferase, a novel prokaryotic member of the CoA-transferase family (1997), J. Biol. Chem., 272, 25659-25667.
[Kassovska-Bratinova 1996] Kassovska-Bratinova, S.; Fukao, T.; Song, X.Q.; Duncan, A.M.V.; Chen, H.S.; Robert, M.F.; Perez-Cerda, C.; Ugarte, M.; Chartrand, C.; et al. Succinyl CoA:3-oxoacid CoA transferase (SCOT): human cDNA cloning, human chromosomal mapping to 5p13, and mutation detection in a SCOT-deficient patient (1996), Am. J. Hum. Genet., 59, 519-528.
[Koga 2000] Koga, M.; Tanaka, H.; Yomogida, K.; Nozaki, M.; Tsuchida, J.; Ohta, H.; Nakamura, Y.; Masai, K.; Yoshimura, Y.; Yamanaka, M.; Iguchi, N.; Nojima, H.; Matsumiya, K.; Okuyama, A.; Nishimune, Y. Isolation and characterization of a haploid germ cell-specific novel complementary deoxyribonucleic acid; testis-specific homologue of succinyl CoA:3-Oxo acid CoA transferase (2000), Biol. Reprod., 63, 1601-1609.
[Lloyd 2001] Lloyd, A.J.; Shoolingin-Jordan, P.M. dimeric pig heart succinate-coenzyme A transferase zses only one subunit to support catalysis (2001), Biochemistry, 40, 2455-2467.
[Marcondes 2001] Marcondes, S.; Turko, I.V.; Murad, F. Nitration of succinyl-CoA:3-oxoacid CoA-transferase in rats after endotoxin administration (2001), Proc. Natl. Acad. Sci. USA, 98, 7146-7151.
[Rochet 1994] Rochet, J.C.; Bridger, W.A. Identification of glutamate 344 as the catalytic residue in the active site of pig heart CoA transferase (1994), Protein Sci., 3, 975-981.
[Rochet 2000] Rochet, J.C.; Brownie, E.R.; Oikawa, K.; Hicks, L.D.; Fraser, M.E.; James, M.N.; Kay, C.M.; Bridger, W.A.; Wolodko, W.T. Pig heart CoA transferase exists as two oligomeric forms separated by a large kinetic barrier (2000), Biochemistry, 39, 11291-11302.
[Rochet 1997] Rochet, J.C.; Oikawa, K.; Hicks, L.D.; Kay, C.M.; Bridger, W.A.; Wolodko, W.T. Productive interactions between the two domains of pig heart CoA transferase during folding and assembly (1997), Biochemistry, 36, 8807-8820.
[Song 1997] Song, X.Q.; Fukao, T.; Mitchell, G.A.; Kassovska-Bratinova, S.; Ugarte, M.; Wanders, R.J.; Hirayama, K.; Shintaku, H.; Churchill, P.; Watanabe, H.; Orii, T.; Kondo, N. Succinyl-CoA:3-ketoacid coenzyme A transferase (SCOT): development of an antibody to human SCOT and diagnostic use in hereditary SCOT deficiency (1997), Biochim. Biophys. Acta, 1360, 151-156.
[Song 1998] Song, X.Q.; Fukao, T.; Watanabe, H.; Shintaku, H.; Hirayama, K.; Kassovska-Bratinova, S.; Kondo, N.; Mitchell, G.A. Succinyl-CoA:3-ketoacid CoA transferase (SCOT) deficiency: two pathogenic mutations, V133E and C456F, in Japanese siblings (1998), Hum. Mutat., 12, 83-88.
[Tanaka 2002] Tanaka, H.; Kohroki, J.; Iguchi, N.; Onishi, M.; Nishimune, Y. Cloning and characterization of a human orthologue of testis-specific succinyl CoA: 3-oxo acid CoA transferase (Scot-t) cDNA (2002), Mol. Hum. Reprod., 8, 16-23.
[Turko 2001] Turko, I.V.; Marcondes, S.; Murad, F. Diabetes-associated nitration of tyrosine and inactivation of succinyl-CoA:3-oxoacid CoA-transferase (2001), Am. J. Physiol., 281, H2289-H2294.
[Whitty 1995] Whitty, A.; Fierke, C.A.; Jencks, W.P. Role of binding energy with coenzyme A in catalysis by 3-oxoacid coenzyme A transferase (1995), Biochemistry, 34, 11678-11689.
[Coros 2004] Coros, A.M.; Swenson, L.; Wolodko, W.T.; Fraser, M.E. Structure of the CoA transferase from pig heart to 1.7 A resolution (2004), ACTA CRYSTALLOGR. SECT. D, 60, 1717-1725.
[El Midaoui 2005] El Midaoui, A.; Chiasson, J.L.; Tancrede, G.; Nadeau, A. Physical training reverses defect in 3-ketoacid CoA-transferase activity in skeletal muscle of diabetic rats (2005), Am. J. Physiol., 288, E748-752.
[Ohnuki 2005] Ohnuki, M.; Takahashi, N.; Yamasaki, M.; Fukui, T. Different localization in rat brain of the novel cytosolic ketone body-utilizing enzyme, acetoacetyl-CoA synthetase, as compared to succinyl-CoA:3-oxoacid CoA-transferase (2005), Biochim. Biophys. Acta, 1729, 147-153.
[Fukao 2004] Fukao, T.; Shintaku, H.; Kusubae, R.; Zhang, G.X.; Nakamura, K.; Kondo, M.; Kondo, N. Patients homozygous for the T435N mutation of succinyl-CoA:3-ketoacid CoA Transferase (SCOT) do not show permanent ketosis (2004), Pediatr. Res., 56, 858-863.
[Tammam 2007] Tammam, S.D.; Rochet, J.C.; Fraser, M.E. Identification of the cysteine residue exposed by the conformational change in pig heart succinyl-CoA:3-ketoacid coenzyme A transferase on binding coenzyme A (2007), Biochemistry, 46, 10852-10863.
[Yamada 2007] Yamada, K.; Fukao, T.; Zhang, G.; Sakurai, S.; Ruiter, J.P.; Wanders, R.J.; Kondo, N. Single-base substitution at the last nucleotide of exon 6 (c.671G>A), resulting in the skipping of exon 6, and exons 6 and 7 in human succinyl-CoA:3-ketoacid CoA transferase (SCOT) gene (2007), Mol. Genet. Metab., 90, 291-297.
[Stols 2007] Stols, L.; Zhou, M.; Eschenfeldt, W.H.; Millard, C.S.; Abdullah, J.; Collart, F.R.; Kim, Y.; Donnelly, M.I. New vectors for co-expression of proteins: structure of Bacillus subtilis ScoAB obtained by high-throughput protocols (2007), Protein Expr. Purif., 53, 396-403.
[Rebrin 2007] Rebrin, I.; Bregere, C.; Kamzalov, S.; Gallaher, T.K.; Sohal, R.S. Nitration of tryptophan 372 in succinyl-CoA:3-ketoacid CoA transferase during aging in rat heart mitochondria (2007), Biochemistry, 46, 10130-10144.
[Fukao 2007] Fukao, T.; Kursula, P.; Owen, E.P.; Kondo, N. Identification and characterization of a temperature-sensitive R268H mutation in the human succinyl-CoA:3-ketoacid CoA transferase (SCOT) gene (2007), Mol. Genet. Metab., 92, 216-221.
[Orii 2008] Orii, K.E.; Fukao, T.; Song, X.Q.; Mitchell, G.A.; Kondo, N. Liver-specific silencing of the human gene encoding succinyl-CoA: 3-ketoacid CoA transferase (2008), Tohoku J. Exp. Med., 215, 227-236.
[MacDonald 2009] MacDonald, M.J.; Longacre, M.J.; Langberg, E.C.; Tibell, A.; Kendrick, M.A.; Fukao, T.; Ostenson, C.G. Decreased levels of metabolic enzymes in pancreatic islets of patients with type 2 diabetes (2009), Diabetologia, 52, 1087-1091.
[Bregere 2009] Bregere, C.; Rebrin, I.; Gallaher, T.K.; Sohal, R.S. Effects of age and calorie restriction on tryptophan nitration, protein content, and activity of succinyl-CoA:3-ketoacid CoA transferase in rat kidney mitochondria (2009), Free Radic. Biol. Med., 48, 609-618.
[Skinner 2009] Skinner, R.; Trujillo, A.; Ma, X.; Beierle, E. Ketone bodies inhibit the viability of human neuroblastoma cells (2009), J. Pediatr. Surg., 44, 212-216.
[Bregere 2008] Bregere, C.; Rebrin, I.; Sohal, R.S. Detection and characterization of in vivo nitration and oxidation of tryptophan residues in proteins (2008), Methods Enzymol., 441, 339-349.
[Coker 2010] Coker, S.F.; Lloyd, A.J.; Mitchell, E.; Lewis, G.R.; Coker, A.R.; Shoolingin-Jordan, P.M. The high-resolution structure of pig heart succinyl-CoA:3-oxoacid coenzyme A transferase (2010), Acta Crystallogr. Sect. D, 66, 797-805.
[Hasan 2010] Hasan, N.M.; Longacre, M.J.; Seed Ahmed, M.; Kendrick, M.A.; Gu, H.; Ostenson, C.G.; Fukao, T.; MacDonald, M.J. Lower succinyl-CoA:3-ketoacid-CoA transferase (SCOT) and ATP citrate lyase in pancreatic islets of a rat model of type 2 diabetes: knockdown of SCOT inhibits insulin release in rat insulinoma cells (2010), Arch. Biochem. Biophys., 499, 62-68.
[Fraser 2010] Fraser, M.E.; Hayakawa, K.; Brown, W.D. Catalytic role of the conformational change in succinyl-CoA:3-oxoacid CoA transferase on binding CoA (2010), Biochemistry, 49, 10319-10328.
[Fukao 2011] Fukao, T.; Sass, J.O.; Kursula, P.; Thimm, E.; Wendel, U.; Ficicioglu, C.; Monastiri, K.; Guffon, N.; Bari?, I.; Zabot, M.T.; Kondo, N. Clinical and molecular characterization of five patients with succinyl-CoA:3-ketoacid CoA transferase (SCOT) deficiency (2011), Biochim. Biophys. Acta, 1812, 619-624.
[Zhang 2013] Zhang, M.; Xu, H.Y.; Wang, Y.C.; Shi, Z.B.; Zhang, N.N. Structure of succinyl-CoA:3-ketoacid CoA transferase from Drosophila melanogaster (2013), Acta Crystallogr. Sect. F, 69, 1089-1093.
[Cong 2013] Cong, W.; Ma, W.; Zhao, T.; Zhu, Z.; Wang, Y.; Tan, Y.; Li, X.; Jin, L.; Cai, L. Metallothionein prevents diabetes-induced cardiac pathological changes, likely via the inhibition of succinyl-CoA:3-ketoacid coenzyme A transferase-1 nitration at Trp(374) (2013), Am. J. Physiol. Endocrinol. Metab., 304, E826-E835.
[Shafqat 2013] Shafqat, N.; Kavanagh, K.L.; Sass, J.O.; Christensen, E.; Fukao, T.; Lee, W.H.; Oppermann, U.; Yue, W.W. A structural mapping of mutations causing succinyl-CoA:3-ketoacid CoA transferase (SCOT) deficiency (2013), J. Inherit. Metab. Dis., 36, 983-987.
[Chutoam 2013] Chutoam, P.; Charoensawan, V.; Wongtrakoongate, P.; Kum-Arth, A.; Buphamalai, P.; Tungpradabkul, S. RpoS and oxidative stress conditions regulate succinyl-CoA: 3-ketoacid-coenzyme A transferase (SCOT) expression in Burkholderia pseudomallei (2013), Microbiol. Immunol., 57, 605-615.
[Yang 2018] Yang, S.D.; Ahn, S.H.; Kim, J.I. 3-Oxoacid CoA transferase 1 as a therapeutic target gene for cisplatin-resistant ovarian cancer (2018), Oncol. Lett., 15, 2611-2618 .